Organism: Arabidopsis thaliana
Source: AraCyc 15.0

Reaction steps:
1. D-arabinofuranose 5-phosphate + H2O + phosphoenolpyruvate => 3-deoxy-D-manno-octulosonate 8-phosphate + phosphate (EC 2.5.1.55)
   enzyme: 3-deoxy-8-phosphooctulonate synthase, encoded by kdsA1 (AT1G79500.5); Km aldehydo-D-arabinose 5-phosphate 3.8 µM, phosphoenolpyruvate 3.6 µM; evidence: experimental, PMID 12754267, 15070398. Note: The Kcat for the enzyme is 5.9 s^-1[PMID 15070398].
   enzyme: 3-deoxy-D-manno-octulosonate 8-phosphate synthase, encoded by AT1G79500.1; evidence: computational
   enzyme: 3-deoxy-8-phosphooctulonate synthase, encoded by AT1G16340.4; evidence: computational, PMID 12754267
2. 3-deoxy-D-manno-octulosonate 8-phosphate + H2O => 3-deoxy-α-D-manno-octulosonate + phosphate (EC 3.1.3.45)
   no enzyme is linked to this step in the database
3. 3-deoxy-α-D-manno-octulosonate + CTP => CMP-3-deoxy-β-D-manno-octulosonate + diphosphate (EC 2.7.7.38)
   enzyme: 3-deoxy-D-manno-octulosonate cytidylyltransferase, encoded by AT1G53000.2; evidence: computational

Genes (3): AtkdsA1, ATKDSA2, CKS

The pathway described above is: CMP-KDO biosynthesis II (from D-arabinose 5-phosphate)

Identifier: PWY-5111
Synonyms: CMP-3-deoxy-D-manno-octulosonate biosynthesis
Pathway class: CMP-sugar Biosynthesis; CMP-3-deoxy-D-manno-octulosonate Biosynthesis
Linked pathways: CMP-3-deoxy-β-D-manno-octulosonate -> Kdo transfer to lipid IVA I
Evidence: experimental
References: PMID 12754267, 12970500, 15070398, 11050325

Summary:
General Information: The acid sugar 3-deoxy-D-manno-octulosonate (KDO), in addition to being an important component of the lipopolysaccharides of Gram-negative bacteria, is also a component of the rhamnogalacturonan II (RGII) pectin fraction of the primary cell walls of most higher plants, including dicots, monocots and gymnosperms [PMID 7958328, 9779594]. To date, the specific contribution of KDO to RGII function, as well as the pathway leading to the synthesis, activation and incorporation of KDO into this polysaccharide remain largely unknown. In order to be incorporated into cell wall polymers, KDO requires to be activated; free KDO cannot be directly incorporated. This activation occurs through the unusual coupling of KDO to the monophosphonucleotide CMP, rather than to the more common diphosphonucleotides [PMID 11050325].

Enzymatic steps: The first two steps of this pathway deal with the formation of KDO from D-arabinose 5-phosphate. The first reaction is catalyzed by a family of genes called KDOPS (3-deoxy-D-manno-octulosonate-8-phosphate synthase). The bacterial KDOPSs are grouped in two classes: Class I and Class II. It has been proposed that the plant KDOPSs belong to a third class (stable against thermal denaturation, dimeric and non-metallo-enzymes) [PMID 15070398]. No plant enzymes have yet been shown to catalyze reaction EC 3.1.3.45 [PMID 15070398]. The last step of the pathway corresponds to the activation step of KDO. This step is catalyzed by a 3-deoxy-manno-octulosonate cytidylyltransferase called CMP-KDO synthetase (CKS). To date the only characterized representative of plant CKSs is the maize ZmCKS [PMID 10829033].

Note on this pathway variant: This pathway is almost identical to its bacterial variant (CMP-3-deoxy-D-manno-octulosonate biosynthesis). The difference lies in the first step. Indeed, in plants (represented in this pathway), the origin of D-arabinose 5-phosphate is unknown and it was therefore judged inappropriate to include the isomerisation step of D-ribulose 5-phosphate into D-arabinose 5-phosphate in this pathways. This conversion, however, has not been disproved; but remains to be ascertained in plants.
